Transcription factor: PHF5A (PHD finger protein 5A)
Species: Homo sapiens
Database: CollecTRI
Content: signed transcription factor to target gene interactions collected from curated and text-mined resources

Targets with no sign in the literature, counted as activated by default (6):
- GJA1 (gap junction protein alpha 1): ExTRI; PMID 12810571
- IGHE (immunoglobulin heavy constant epsilon): ExTRI; PMID 9743352
- CD79A (CD79a molecule): ExTRI; PMID 9743352
- MYH6 (myosin heavy chain 6): ExTRI; PMID 15911698
- SMARCB1 (SWI/SNF related BAF chromatin remodeling complex subunit B1): ExTRI; PMID 12138206, 14630919
- CSF1 (colony stimulating factor 1): ExTRI; PMID 16267391
